Reactions recorded in HMDB (Homo sapiens)

N-[2-hydroxy-2-(4-hydroxyphenyl)ethyl]-3-(4-hydroxy-3-methoxyphenyl)oxirane-2-carboximidic acid = 3,4,5-trihydroxy-6-{4-[1-hydroxy-2-({hydroxy[3-(4-hydroxy-3-methoxyphenyl)oxiran-2-yl]methylidene}amino)ethyl]phenoxy}oxane-2-carboxylic acid
N-[2-hydroxy-2-(4-hydroxyphenyl)ethyl]-3-(4-hydroxy-3-methoxyphenyl)oxirane-2-carboximidic acid = 2-amino-4-({1-[(carboxymethyl)-C-hydroxycarbonimidoyl]-2-[(2-hydroxy-1-{[2-hydroxy-2-(4-hydroxyphenyl)ethyl]-C-hydroxycarbonimidoyl}-2-(4-hydroxy-3-methoxyphenyl)ethyl)sulfanyl]ethyl}-C-hydroxycarbonimidoyl)butanoic acid
N-[2-hydroxy-2-(4-hydroxyphenyl)ethyl]-3-(4-hydroxy-3-methoxyphenyl)oxirane-2-carboximidic acid = 2-amino-4-({1-[(carboxymethyl)-C-hydroxycarbonimidoyl]-2-[(2-hydroxy-2-{[2-hydroxy-2-(4-hydroxyphenyl)ethyl]-C-hydroxycarbonimidoyl}-1-(4-hydroxy-3-methoxyphenyl)ethyl)sulfanyl]ethyl}-C-hydroxycarbonimidoyl)butanoic acid
N-[2-hydroxy-2-(4-hydroxyphenyl)ethyl]-3-(1-hydroxy-3-methoxy-4-oxocyclohexa-2,5-dien-1-yl)prop-2-enimidic acid = 3,4,5-trihydroxy-6-[4-(1-hydroxy-2-{[1-hydroxy-3-(1-hydroxy-3-methoxy-4-oxocyclohexa-2,5-dien-1-yl)prop-2-en-1-ylidene]amino}ethyl)phenoxy]oxane-2-carboxylic acid
N-[2-hydroxy-2-(1-hydroxy-4-oxocyclohexa-2,5-dien-1-yl)ethyl]-3-(4-hydroxy-3-methoxyphenyl)prop-2-enimidic acid = 3,4,5-trihydroxy-6-[4-(2-{[2-hydroxy-2-(1-hydroxy-4-oxocyclohexa-2,5-dien-1-yl)ethyl]-C-hydroxycarbonimidoyl}eth-1-en-1-yl)-2-methoxyphenoxy]oxane-2-carboxylic acid
(2Z)-2-hydroxy-N-[2-hydroxy-2-(4-hydroxyphenyl)ethyl]-3-(4-hydroxy-3-methoxyphenyl)prop-2-enimidic acid = 3,4,5-trihydroxy-6-{4-[(1Z)-2-hydroxy-2-{[2-hydroxy-2-(4-hydroxyphenyl)ethyl]-C-hydroxycarbonimidoyl}eth-1-en-1-yl]-2-methoxyphenoxy}oxane-2-carboxylic acid
(2Z)-2-hydroxy-N-[2-hydroxy-2-(4-hydroxyphenyl)ethyl]-3-(4-hydroxy-3-methoxyphenyl)prop-2-enimidic acid = 6-[4-(2-{[(2Z)-1,2-dihydroxy-3-(4-hydroxy-3-methoxyphenyl)prop-2-en-1-ylidene]amino}-1-hydroxyethyl)phenoxy]-3,4,5-trihydroxyoxane-2-carboxylic acid
3-(3,4-dihydroxy-5-methoxyphenyl)-N-[2-hydroxy-2-(4-hydroxyphenyl)ethyl]propanimidic acid = 3,4,5-trihydroxy-6-[2-hydroxy-5-(2-{[2-hydroxy-2-(4-hydroxyphenyl)ethyl]-C-hydroxycarbonimidoyl}ethyl)-3-methoxyphenoxy]oxane-2-carboxylic acid
3-(3,4-dihydroxy-5-methoxyphenyl)-N-[2-hydroxy-2-(4-hydroxyphenyl)ethyl]propanimidic acid = 3,4,5-trihydroxy-6-[2-hydroxy-4-(2-{[2-hydroxy-2-(4-hydroxyphenyl)ethyl]-C-hydroxycarbonimidoyl}ethyl)-6-methoxyphenoxy]oxane-2-carboxylic acid
N-[2-(3,4-dihydroxyphenyl)-2-hydroxyethyl]-3-(4-hydroxy-3-methoxyphenyl)propanimidic acid = 3,4,5-trihydroxy-6-[2-hydroxy-5-(1-hydroxy-2-{[1-hydroxy-3-(4-hydroxy-3-methoxyphenyl)propylidene]amino}ethyl)phenoxy]oxane-2-carboxylic acid
N-[2-(3,4-dihydroxyphenyl)-2-hydroxyethyl]-3-(4-hydroxy-3-methoxyphenyl)propanimidic acid = 6-[4-(2-{[2-(3,4-dihydroxyphenyl)-2-hydroxyethyl]-C-hydroxycarbonimidoyl}ethyl)-2-methoxyphenoxy]-3,4,5-trihydroxyoxane-2-carboxylic acid
N-[2-(3,4-dihydroxyphenyl)-2-hydroxyethyl]-3-(4-hydroxy-3-methoxyphenyl)propanimidic acid = 3,4,5-trihydroxy-6-[2-hydroxy-4-(1-hydroxy-2-{[1-hydroxy-3-(4-hydroxy-3-methoxyphenyl)propylidene]amino}ethyl)phenoxy]oxane-2-carboxylic acid
3-hydroxy-N-[2-hydroxy-2-(4-hydroxyphenyl)ethyl]-3-(4-hydroxy-3-methoxyphenyl)propanimidic acid = 3,4,5-trihydroxy-6-[4-(1-hydroxy-2-{[2-hydroxy-2-(4-hydroxyphenyl)ethyl]-C-hydroxycarbonimidoyl}ethyl)-2-methoxyphenoxy]oxane-2-carboxylic acid
3-hydroxy-N-[2-hydroxy-2-(4-hydroxyphenyl)ethyl]-3-(4-hydroxy-3-methoxyphenyl)propanimidic acid = 6-[4-(2-{[1,3-dihydroxy-3-(4-hydroxy-3-methoxyphenyl)propylidene]amino}-1-hydroxyethyl)phenoxy]-3,4,5-trihydroxyoxane-2-carboxylic acid
2-hydroxy-N-[2-hydroxy-2-(4-hydroxyphenyl)ethyl]-3-(4-hydroxy-3-methoxyphenyl)propanimidic acid = 3,4,5-trihydroxy-6-[4-(2-hydroxy-2-{[2-hydroxy-2-(4-hydroxyphenyl)ethyl]-C-hydroxycarbonimidoyl}ethyl)-2-methoxyphenoxy]oxane-2-carboxylic acid
2-hydroxy-N-[2-hydroxy-2-(4-hydroxyphenyl)ethyl]-3-(4-hydroxy-3-methoxyphenyl)propanimidic acid = 6-[4-(2-{[1,2-dihydroxy-3-(4-hydroxy-3-methoxyphenyl)propylidene]amino}-1-hydroxyethyl)phenoxy]-3,4,5-trihydroxyoxane-2-carboxylic acid
N-[2-hydroxy-2-(4-hydroxyphenyl)ethyl]-3-(1-hydroxy-3-methoxy-4-oxocyclohexa-2,5-dien-1-yl)propanimidic acid = 3,4,5-trihydroxy-6-[4-(1-hydroxy-2-{[1-hydroxy-3-(1-hydroxy-3-methoxy-4-oxocyclohexa-2,5-dien-1-yl)propylidene]amino}ethyl)phenoxy]oxane-2-carboxylic acid
N-[2-hydroxy-2-(1-hydroxy-4-oxocyclohexa-2,5-dien-1-yl)ethyl]-3-(4-hydroxy-3-methoxyphenyl)propanimidic acid = 3,4,5-trihydroxy-6-[4-(2-{[2-hydroxy-2-(1-hydroxy-4-oxocyclohexa-2,5-dien-1-yl)ethyl]-C-hydroxycarbonimidoyl}ethyl)-2-methoxyphenoxy]oxane-2-carboxylic acid
2-(1-hydroxy-3-methoxy-4-oxocyclohexa-2,5-dien-1-yl)-5,7,8-trimethoxy-3,4-dihydro-2H-1-benzopyran-4-one = 3,4,5-trihydroxy-6-{[3-methoxy-4-oxo-1-(5,7,8-trimethoxy-4-oxo-3,4-dihydro-2H-1-benzopyran-2-yl)cyclohexa-2,5-dien-1-yl]oxy}oxane-2-carboxylic acid
Epicatechin-(6'->8)-epicatechin = 6-[(2-{2-[2-(3,4-dihydroxyphenyl)-3,5,7-trihydroxy-3,4-dihydro-2H-1-benzopyran-8-yl]-4,5-dihydroxyphenyl}-3,5-dihydroxy-3,4-dihydro-2H-1-benzopyran-7-yl)oxy]-3,4,5-trihydroxyoxane-2-carboxylic acid
Epicatechin-(6'->8)-epicatechin = 6-({8-[4,5-dihydroxy-2-(3,5,7-trihydroxy-3,4-dihydro-2H-1-benzopyran-2-yl)phenyl]-2-(3,4-dihydroxyphenyl)-3,5-dihydroxy-3,4-dihydro-2H-1-benzopyran-7-yl}oxy)-3,4,5-trihydroxyoxane-2-carboxylic acid
8-[4,5-dihydroxy-2-(3,5,7-trihydroxy-3,4-dihydro-2H-1-benzopyran-2-yl)phenyl]-2-(3-hydroxyphenyl)-3,4-dihydro-2H-1-benzopyran-3,5,7-triol = 6-[(2-{4,5-dihydroxy-2-[3,5,7-trihydroxy-2-(3-hydroxyphenyl)-3,4-dihydro-2H-1-benzopyran-8-yl]phenyl}-3,5-dihydroxy-3,4-dihydro-2H-1-benzopyran-7-yl)oxy]-3,4,5-trihydroxyoxane-2-carboxylic acid
8-[4,5-dihydroxy-2-(3,5,7-trihydroxy-3,4-dihydro-2H-1-benzopyran-2-yl)phenyl]-2-(3-hydroxyphenyl)-3,4-dihydro-2H-1-benzopyran-3,5,7-triol = 3,4,5-trihydroxy-6-{2-hydroxy-4-[3,5,7-trihydroxy-2-(3-hydroxyphenyl)-3,4-dihydro-2H-1-benzopyran-8-yl]-5-(3,5,7-trihydroxy-3,4-dihydro-2H-1-benzopyran-2-yl)phenoxy}oxane-2-carboxylic acid
8-[4,5-dihydroxy-2-(3,5,7-trihydroxy-3,4-dihydro-2H-1-benzopyran-2-yl)phenyl]-2-(3-hydroxyphenyl)-3,4-dihydro-2H-1-benzopyran-3,5,7-triol = 6-({8-[4,5-dihydroxy-2-(3,5,7-trihydroxy-3,4-dihydro-2H-1-benzopyran-2-yl)phenyl]-3,5-dihydroxy-2-(3-hydroxyphenyl)-3,4-dihydro-2H-1-benzopyran-7-yl}oxy)-3,4,5-trihydroxyoxane-2-carboxylic acid
8-[4,5-dihydroxy-2-(3,5,7-trihydroxy-3,4-dihydro-2H-1-benzopyran-2-yl)phenyl]-2-(3-hydroxyphenyl)-3,4-dihydro-2H-1-benzopyran-3,5,7-triol = 6-(3-{8-[4,5-dihydroxy-2-(3,5,7-trihydroxy-3,4-dihydro-2H-1-benzopyran-2-yl)phenyl]-3,5,7-trihydroxy-3,4-dihydro-2H-1-benzopyran-2-yl}phenoxy)-3,4,5-trihydroxyoxane-2-carboxylic acid
8-[4,5-dihydroxy-2-(3,5,7-trihydroxy-3,4-dihydro-2H-1-benzopyran-2-yl)phenyl]-2-(3-hydroxyphenyl)-3,4-dihydro-2H-1-benzopyran-3,5,7-triol = (3-{8-[4,5-dihydroxy-2-(3,5,7-trihydroxy-3,4-dihydro-2H-1-benzopyran-2-yl)phenyl]-3,5,7-trihydroxy-3,4-dihydro-2H-1-benzopyran-2-yl}phenyl)oxidanesulfonic acid
8-[4,5-dihydroxy-2-(3,5,7-trihydroxy-3,4-dihydro-2H-1-benzopyran-2-yl)phenyl]-2-(3-hydroxyphenyl)-3,4-dihydro-2H-1-benzopyran-3,5,7-triol = 8-[4-hydroxy-5-methoxy-2-(3,5,7-trihydroxy-3,4-dihydro-2H-1-benzopyran-2-yl)phenyl]-2-(3-hydroxyphenyl)-3,4-dihydro-2H-1-benzopyran-3,5,7-triol
Isotheaflavin 3'-gallate = 6-({1-[5,7-dihydroxy-3-(3,4,5-trihydroxybenzoyloxy)-3,4-dihydro-2H-1-benzopyran-2-yl]-3,4-dihydroxy-5-oxo-8-(3,5,7-trihydroxy-3,4-dihydro-2H-1-benzopyran-2-yl)-5H-benzo[7]annulen-6-yl}oxy)-3,4,5-trihydroxyoxane-2-carboxylic acid
Isotheaflavin 3'-gallate = 6-{5-[({5,7-dihydroxy-2-[3,4,6-trihydroxy-5-oxo-8-(3,5,7-trihydroxy-3,4-dihydro-2H-1-benzopyran-2-yl)-5H-benzo[7]annulen-1-yl]-3,4-dihydro-2H-1-benzopyran-3-yl}oxy)carbonyl]-2,3-dihydroxyphenoxy}-3,4,5-trihydroxyoxane-2-carboxylic acid
Isotheaflavin 3'-gallate = 6-{4-[({5,7-dihydroxy-2-[3,4,6-trihydroxy-5-oxo-8-(3,5,7-trihydroxy-3,4-dihydro-2H-1-benzopyran-2-yl)-5H-benzo[7]annulen-1-yl]-3,4-dihydro-2H-1-benzopyran-3-yl}oxy)carbonyl]-2,6-dihydroxyphenoxy}-3,4,5-trihydroxyoxane-2-carboxylic acid
Isotheaflavin 3'-gallate = 3,4,5-trihydroxy-6-({7-hydroxy-2-[3,4,6-trihydroxy-5-oxo-8-(3,5,7-trihydroxy-3,4-dihydro-2H-1-benzopyran-2-yl)-5H-benzo[7]annulen-1-yl]-3-(3,4,5-trihydroxybenzoyloxy)-3,4-dihydro-2H-1-benzopyran-5-yl}oxy)oxane-2-carboxylic acid
Isotheaflavin 3'-gallate = 3,4,5-trihydroxy-6-({5-hydroxy-2-[3,4,6-trihydroxy-5-oxo-8-(3,5,7-trihydroxy-3,4-dihydro-2H-1-benzopyran-2-yl)-5H-benzo[7]annulen-1-yl]-3-(3,4,5-trihydroxybenzoyloxy)-3,4-dihydro-2H-1-benzopyran-7-yl}oxy)oxane-2-carboxylic acid
Isotheaflavin 3'-gallate = 6-({1-[5,7-dihydroxy-3-(3,4,5-trihydroxybenzoyloxy)-3,4-dihydro-2H-1-benzopyran-2-yl]-4,6-dihydroxy-5-oxo-8-(3,5,7-trihydroxy-3,4-dihydro-2H-1-benzopyran-2-yl)-5H-benzo[7]annulen-3-yl}oxy)-3,4,5-trihydroxyoxane-2-carboxylic acid
Isotheaflavin 3'-gallate = 6-({1-[5,7-dihydroxy-3-(3,4,5-trihydroxybenzoyloxy)-3,4-dihydro-2H-1-benzopyran-2-yl]-3,6-dihydroxy-5-oxo-8-(3,5,7-trihydroxy-3,4-dihydro-2H-1-benzopyran-2-yl)-5H-benzo[7]annulen-4-yl}oxy)-3,4,5-trihydroxyoxane-2-carboxylic acid
Isotheaflavin 3'-gallate = 6-[(2-{1-[5,7-dihydroxy-3-(3,4,5-trihydroxybenzoyloxy)-3,4-dihydro-2H-1-benzopyran-2-yl]-3,4,6-trihydroxy-5-oxo-5H-benzo[7]annulen-8-yl}-3,5-dihydroxy-3,4-dihydro-2H-1-benzopyran-7-yl)oxy]-3,4,5-trihydroxyoxane-2-carboxylic acid
Isotheaflavin 3'-gallate = 6-[(2-{1-[5,7-dihydroxy-3-(3,4,5-trihydroxybenzoyloxy)-3,4-dihydro-2H-1-benzopyran-2-yl]-3,4,6-trihydroxy-5-oxo-5H-benzo[7]annulen-8-yl}-3,7-dihydroxy-3,4-dihydro-2H-1-benzopyran-5-yl)oxy]-3,4,5-trihydroxyoxane-2-carboxylic acid
Isotheaflavin 3'-gallate = {4-[({5,7-dihydroxy-2-[3,4,6-trihydroxy-5-oxo-8-(3,5,7-trihydroxy-3,4-dihydro-2H-1-benzopyran-2-yl)-5H-benzo[7]annulen-1-yl]-3,4-dihydro-2H-1-benzopyran-3-yl}oxy)carbonyl]-2,6-dihydroxyphenyl}oxidanesulfonic acid
Neotheaflavin 3-gallate = 6-[(2-{8-[5,7-dihydroxy-3-(3,4,5-trihydroxybenzoyloxy)-3,4-dihydro-2H-1-benzopyran-2-yl]-3,4,6-trihydroxy-5-oxo-5H-benzo[7]annulen-1-yl}-3,7-dihydroxy-3,4-dihydro-2H-1-benzopyran-5-yl)oxy]-3,4,5-trihydroxyoxane-2-carboxylic acid
Neotheaflavin 3-gallate = 6-[(2-{8-[5,7-dihydroxy-3-(3,4,5-trihydroxybenzoyloxy)-3,4-dihydro-2H-1-benzopyran-2-yl]-3,4,6-trihydroxy-5-oxo-5H-benzo[7]annulen-1-yl}-3,5-dihydroxy-3,4-dihydro-2H-1-benzopyran-7-yl)oxy]-3,4,5-trihydroxyoxane-2-carboxylic acid
Neotheaflavin 3-gallate = 3,4,5-trihydroxy-6-({5-hydroxy-2-[3,4,6-trihydroxy-5-oxo-1-(3,5,7-trihydroxy-3,4-dihydro-2H-1-benzopyran-2-yl)-5H-benzo[7]annulen-8-yl]-3-(3,4,5-trihydroxybenzoyloxy)-3,4-dihydro-2H-1-benzopyran-7-yl}oxy)oxane-2-carboxylic acid
Neotheaflavin 3-gallate = 3,4,5-trihydroxy-6-({7-hydroxy-2-[3,4,6-trihydroxy-5-oxo-1-(3,5,7-trihydroxy-3,4-dihydro-2H-1-benzopyran-2-yl)-5H-benzo[7]annulen-8-yl]-3-(3,4,5-trihydroxybenzoyloxy)-3,4-dihydro-2H-1-benzopyran-5-yl}oxy)oxane-2-carboxylic acid
Neotheaflavin 3-gallate = 6-{5-[({5,7-dihydroxy-2-[3,4,6-trihydroxy-5-oxo-1-(3,5,7-trihydroxy-3,4-dihydro-2H-1-benzopyran-2-yl)-5H-benzo[7]annulen-8-yl]-3,4-dihydro-2H-1-benzopyran-3-yl}oxy)carbonyl]-2,3-dihydroxyphenoxy}-3,4,5-trihydroxyoxane-2-carboxylic acid
Neotheaflavin 3-gallate = 6-{4-[({5,7-dihydroxy-2-[3,4,6-trihydroxy-5-oxo-1-(3,5,7-trihydroxy-3,4-dihydro-2H-1-benzopyran-2-yl)-5H-benzo[7]annulen-8-yl]-3,4-dihydro-2H-1-benzopyran-3-yl}oxy)carbonyl]-2,6-dihydroxyphenoxy}-3,4,5-trihydroxyoxane-2-carboxylic acid
Neotheaflavin 3-gallate = 6-({8-[5,7-dihydroxy-3-(3,4,5-trihydroxybenzoyloxy)-3,4-dihydro-2H-1-benzopyran-2-yl]-3,4-dihydroxy-5-oxo-1-(3,5,7-trihydroxy-3,4-dihydro-2H-1-benzopyran-2-yl)-5H-benzo[7]annulen-6-yl}oxy)-3,4,5-trihydroxyoxane-2-carboxylic acid
Neotheaflavin 3-gallate = 6-({8-[5,7-dihydroxy-3-(3,4,5-trihydroxybenzoyloxy)-3,4-dihydro-2H-1-benzopyran-2-yl]-3,6-dihydroxy-5-oxo-1-(3,5,7-trihydroxy-3,4-dihydro-2H-1-benzopyran-2-yl)-5H-benzo[7]annulen-4-yl}oxy)-3,4,5-trihydroxyoxane-2-carboxylic acid
Neotheaflavin 3-gallate = 6-({8-[5,7-dihydroxy-3-(3,4,5-trihydroxybenzoyloxy)-3,4-dihydro-2H-1-benzopyran-2-yl]-4,6-dihydroxy-5-oxo-1-(3,5,7-trihydroxy-3,4-dihydro-2H-1-benzopyran-2-yl)-5H-benzo[7]annulen-3-yl}oxy)-3,4,5-trihydroxyoxane-2-carboxylic acid
Neotheaflavin 3-gallate = {4-[({5,7-dihydroxy-2-[3,4,6-trihydroxy-5-oxo-1-(3,5,7-trihydroxy-3,4-dihydro-2H-1-benzopyran-2-yl)-5H-benzo[7]annulen-8-yl]-3,4-dihydro-2H-1-benzopyran-3-yl}oxy)carbonyl]-2,6-dihydroxyphenyl}oxidanesulfonic acid
5-[(3,3-dimethyloxiran-2-yl)methoxy]-7-methoxy-2H-chromen-2-one = 2-amino-4-({1-[(carboxymethyl)-C-hydroxycarbonimidoyl]-2-({3-hydroxy-4-[(7-methoxy-2-oxo-2H-chromen-5-yl)oxy]-2-methylbutan-2-yl}sulfanyl)ethyl}-C-hydroxycarbonimidoyl)butanoic acid
5-{[(2Z)-6-hydroxy-3-(hydroxymethyl)-7-methylocta-2,7-dien-1-yl]oxy}-7-methoxy-2H-chromen-2-one = 3,4,5-trihydroxy-6-{[(2Z)-5-hydroxy-2-{2-[(7-methoxy-2-oxo-2H-chromen-5-yl)oxy]ethylidene}-6-methylhept-6-en-1-yl]oxy}oxane-2-carboxylic acid
5-{[(2Z)-6-hydroxy-3-(hydroxymethyl)-7-methylocta-2,7-dien-1-yl]oxy}-7-methoxy-2H-chromen-2-one = 3,4,5-trihydroxy-6-{[(6Z)-7-hydroxy-6-{2-[(7-methoxy-2-oxo-2H-chromen-5-yl)oxy]ethylidene}-2-methylhept-1-en-3-yl]oxy}oxane-2-carboxylic acid
5-{[6-hydroxy-3-methyl-6-(2-methyloxiran-2-yl)hex-2-en-1-yl]oxy}-7-methoxy-2H-chromen-2-one = 3,4,5-trihydroxy-6-({6-[(7-methoxy-2-oxo-2H-chromen-5-yl)oxy]-4-methyl-1-(2-methyloxiran-2-yl)hex-4-en-1-yl}oxy)oxane-2-carboxylic acid
5-{[3-(3-hydroxy-4-methylpent-4-en-1-yl)-3-methyloxiran-2-yl]methoxy}-7-methoxy-2H-chromen-2-one = 3,4,5-trihydroxy-6-{[5-(3-{[(7-methoxy-2-oxo-2H-chromen-5-yl)oxy]methyl}-2-methyloxiran-2-yl)-2-methylpent-1-en-3-yl]oxy}oxane-2-carboxylic acid
5-{[3-(3-hydroxy-4-methylpent-4-en-1-yl)-3-methyloxiran-2-yl]methoxy}-7-methoxy-2H-chromen-2-one = 2-amino-4-({1-[(carboxymethyl)-C-hydroxycarbonimidoyl]-2-({2,6-dihydroxy-1-[(7-methoxy-2-oxo-2H-chromen-5-yl)oxy]-3,7-dimethyloct-7-en-3-yl}sulfanyl)ethyl}-C-hydroxycarbonimidoyl)butanoic acid
6-[3,4-dihydroxy-6-(hydroxymethyl)-5-methoxyoxan-2-yl]-2-(3,4-dihydroxyphenyl)-5,7-dihydroxy-4H-chromen-4-one = 6-({6-[3,4-dihydroxy-6-(hydroxymethyl)-5-methoxyoxan-2-yl]-2-(3,4-dihydroxyphenyl)-5-hydroxy-4-oxo-4H-chromen-7-yl}oxy)-3,4,5-trihydroxyoxane-2-carboxylic acid
6-[3,4-dihydroxy-6-(hydroxymethyl)-5-methoxyoxan-2-yl]-2-(3,4-dihydroxyphenyl)-5,7-dihydroxy-4H-chromen-4-one = 6-(4-{6-[3,4-dihydroxy-6-(hydroxymethyl)-5-methoxyoxan-2-yl]-5,7-dihydroxy-4-oxo-4H-chromen-2-yl}-2-hydroxyphenoxy)-3,4,5-trihydroxyoxane-2-carboxylic acid
6-[3,4-dihydroxy-6-(hydroxymethyl)-5-methoxyoxan-2-yl]-2-(3,4-dihydroxyphenyl)-5,7-dihydroxy-4H-chromen-4-one = 6-(5-{6-[3,4-dihydroxy-6-(hydroxymethyl)-5-methoxyoxan-2-yl]-5,7-dihydroxy-4-oxo-4H-chromen-2-yl}-2-hydroxyphenoxy)-3,4,5-trihydroxyoxane-2-carboxylic acid
6-[3,4-dihydroxy-6-(hydroxymethyl)-5-methoxyoxan-2-yl]-2-(3,4-dihydroxyphenyl)-5,7-dihydroxy-4H-chromen-4-one = 6-({6-[3,4-dihydroxy-6-(hydroxymethyl)-5-methoxyoxan-2-yl]-2-(3,4-dihydroxyphenyl)-7-hydroxy-4-oxo-4H-chromen-5-yl}oxy)-3,4,5-trihydroxyoxane-2-carboxylic acid
6-[3,4-dihydroxy-6-(hydroxymethyl)-5-methoxyoxan-2-yl]-2-(3,4-dihydroxyphenyl)-5,7-dihydroxy-4H-chromen-4-one = (5-{6-[3,4-dihydroxy-6-(hydroxymethyl)-5-methoxyoxan-2-yl]-5,7-dihydroxy-4-oxo-4H-chromen-2-yl}-2-hydroxyphenyl)oxidanesulfonic acid
6-[3,4-dihydroxy-6-(hydroxymethyl)-5-methoxyoxan-2-yl]-2-(3,4-dihydroxyphenyl)-5,7-dihydroxy-4H-chromen-4-one = ({6-[2-(3,4-dihydroxyphenyl)-5,7-dihydroxy-4-oxo-4H-chromen-6-yl]-4,5-dihydroxy-3-methoxyoxan-2-yl}methoxy)sulfonic acid
6-[3,4-dihydroxy-6-(hydroxymethyl)-5-methoxyoxan-2-yl]-2-(3,4-dihydroxyphenyl)-5,7-dihydroxy-4H-chromen-4-one = {2-[2-(3,4-dihydroxyphenyl)-5,7-dihydroxy-4-oxo-4H-chromen-6-yl]-3-hydroxy-6-(hydroxymethyl)-5-methoxyoxan-4-yl}oxidanesulfonic acid